Pathway figure: Extrinsic or death receptor (DR) pathway
Paper: Emerging Electrochemical
Approaches for the Early
Detection of Programmed Cell Death. Hany Abd El-Raheem, et al. ACS Omega. 2025 Jul 31;10(31). PMC12355238, F3
Candidate Homo sapiens genes, from OCR of the figure and alias matching: FAS, FADD, TRADD

Caption: Extrinsic or death receptor (DR) pathway. The intracellular portion of the DR is known as the death domain (DD). When receptor–ligand complexes get together, they form a death-inducing signaling complex (DISC). This complex brings in and sets up initiator caspase-8 and lets active caspase enzyme molecules into the cytosol. These molecules activate the effector caspases-3 and -7, resulting in nuclear protein cleavage and the initiation of apoptosis. FasL = Fas ligand; TNFR = tumor necrosis factor receptor; FADD = Fas-associated death domain; TRADD = TNF-associated death domain; C-FLIP = FLICE-like inhibitory protein. Reprint with permission from the ref Copyright 2010 The Royal Society of Chemistry
